Curated chemical-gene interactions, Comparative Toxicogenomics Database
Organism: Homo sapiens

Effects on cell and tissue processes:
- [sodium arsenite affects amino acid metabolic process] which results in increased abundance of the compound, in Hep G2 Cells (PMID 38734222)

Compound: glutamyl-valyl-phenylalanine (MeSH C073546)
